(R)-pantothenate biosynthesis in Acinetobacter baumannii (strain ATCC 17978 / DSM 105126 / CIP 53.77 / LMG 1025 / NCDC KC755 / 5377)

Class: Cofactor biosynthesis

Sub-pathway: beta-alanine from L-aspartate
Step 1 of 1: Aspartate 1-decarboxylase, gene panD (A1S_0825), UniProt A3M2W9, EC 4.1.1.11
  L-aspartate + H(+) = beta-alanine + CO2 [RHEA:19497]
  Cofactors: pyruvate
  Location: Cytoplasm
  Function: Catalyzes the pyruvoyl-dependent decarboxylation of aspartate to produce beta-alanine.
  Evidence for the pathway: by sequence model

Sub-pathway: (R)-pantothenate from (R)-pantoate and beta-alanine
Step 1 of 1: Pantothenate synthetase, gene panC (A1S_0587), UniProt A3M294, EC 6.3.2.1
  (R)-pantoate + beta-alanine + ATP = (R)-pantothenate + AMP + diphosphate + H(+) [RHEA:10912]
  Location: Cytoplasm
  Evidence for the pathway: by sequence model
